MNXR154766: Transport of AsnMetPro, Extracellular

Reaction: PMF (MNXM01) [side 1] + Asparaginyl-Methionyl-Proline (MNXM744640) [side 1] = PMF (MNXM01) [side 2] + Asparaginyl-Methionyl-Proline (MNXM744640) [side 2]
Mass and charge balanced. Transport between compartments.

The same reaction in each source database:
- BiGG ASNMETPROt (Transport of AsnMetPro, Extracellular): H+ [cytosol] + Asparaginyl-Methionyl-Proline [cytosol] = H+ [extracellular] + Asparaginyl-Methionyl-Proline [extracellular]
- VMH ASNMETPROt: h [extracellular] + Asparaginyl-Methionyl-Proline [extracellular] => h [cytosol] + Asparaginyl-Methionyl-Proline [cytosol]
